Pathway figure: Recognition of pathogens by cytosolic PRRs
Paper: Lung epithelium as a sentinel and effector system in pneumonia – molecular mechanisms of pathogen recognition and signal transduction. Stefan Hippenstiel, et al. Respir Res. 2006;7(1):97-97. PMC1533821, F2
Text mining of the figure suggests these Homo sapiens genes: NOD1, FADD, IRF3

Caption: Recognition of pathogens by cytosolic PRRs. (A) As an example, NOD1 is shown. NOD1 is activated by peptidoglycan-derived peptides. The carboxy-terminal LRR domain is involved in agonist recognition, whereas the central NOD (NACHT) domain has ATPase activity and facilitates self-oligomerization. At the amino-terminal a protein-protein interaction mediating caspase-recruitment domain (CARD) is localized (one CARD domain in NOD1, two in NOD2). Recruitment of the kinase-activity containing adaptor molecule RICK transmits the signal to the NF-κB pathway and it may also participate in MAPK stimulation. (B) The cytosolic PRRs MDA5 and RIG-I recognize dsRNA leading to a complex signalling pathway involving molecules like IPS-1, Rip, FADD promoting NF-κB activation, whereas IPS, TBK and IKKi mediate IRF3 activation.
